Regulon: ArgR regulon
Organism: Alteromonas macleodii 'Deep ecotype'
Source: RegPrecise 3
Regulator type: Transcription factor
Regulation mode: repressor (activator)
Size: 12 genes in 4 operons
Method: comparative genomics reconstruction; positions are relative to the first gene's start codon
Biological process: Arginine biosynthesis; Arginine degradation
Effector: Arginine
Regulator family: ArgR
Regulator locus tag: MADE_00735
Regulog: ArgR - Alteromonadales

Regulated operons:
Operon argC-argB-argF-argG-argH-argA
  Sites: ATAAAATATTTATACATT at -343 (score 4.4); ATTGCATAAACATTCAAA at -322 (score 5.1)
  argC (MADE_00532): N-acetyl-gamma-glutamyl-phosphate reductase (EC 1.2.1.38)
  argB (MADE_00531): Acetylglutamate kinase (EC 2.7.2.8)
  argF (MADE_00530): Ornithine carbamoyltransferase (EC 2.1.3.3)
  argG (MADE_00529): Argininosuccinate synthase (EC 6.3.4.5)
  argH (MADE_00528): Argininosuccinate lyase (EC 4.3.2.1) / N-acetylglutamate synthase (EC 2.3.1.1)
  argA (MADE_00527): N-acetylglutamate synthase (EC 2.3.1.1)
Operon argR
  Site: CATGAATGATTATGCAAA at -109 (score 4.6)
  argR (MADE_00735): Arginine metabolism transcriptional regulator ArgR
Operon astC-astA-astD
  Site: AGTTAATAGTTATTCACT at -238 (score 4.2)
  astC (MADE_00499): Succinylornithine transaminase (EC 2.6.1.81)
  astA (MADE_00498): Arginine N-succinyltransferase (EC 2.3.1.109)
  astD (MADE_00496): Succinylglutamic semialdehyde dehydrogenase (EC 1.2.1.71)
Operon gltB-gltD
  Site: AATGCATAAAAATGCGGA at -269 (score 4.6)
  gltB (MADE_01631): Glutamate synthase [NADPH] large chain (EC 1.4.1.13)
  gltD (MADE_01630): Glutamate synthase [NADPH] small chain (EC 1.4.1.13)
